# hsa-miR-6766-5p

Organism: Homo sapiens
Source: miRTarBase
Content: experimentally tested microRNA to target interactions; genes are those of the organism named

Weak evidence from HITS-CLIP, PMID 19536157 (8):
- SLFN12 (schlafen family member 12)
- SOWAHA (sosondowah ankyrin repeat domain family member A)
- MGAT5 (alpha-1,6-mannosylglycoprotein 6-beta-N-acetylglucosaminyltransferase)
- STPG1 (sperm tail PG-rich repeat containing 1)
- RPS6KA1 (ribosomal protein S6 kinase A1)
- HLA-B (major histocompatibility complex, class I, B)
- NKIRAS2 (NFKB inhibitor interacting Ras like 2)
- SLC38A1 (solute carrier family 38 member 1)

Weak evidence from HITS-CLIP, PMID 23313552 (12):
- ANP32B (acidic nuclear phosphoprotein 32 family member B)
- ATXN2 (ataxin 2)
- C11orf58 (chromosome 11 open reading frame 58)
- FBXO45 (F-box protein 45)
- INMT (indolethylamine N-methyltransferase)
- LLGL1 (LLGL scribble cell polarity complex component 1)
- LRTOMT (leucine rich transmembrane and O-methyltransferase domain containing)
- MNT (MAX network transcriptional repressor)
- OTUD5 (OTU deubiquitinase 5)
- TEX261 (testis expressed 261)
- ZNF641 (zinc finger protein 641)
- ZNF708 (zinc finger protein 708)

Weak evidence from HITS-CLIP, PMID 23824327 (14):
DSN1 CERT1 SACK1F ZNF445 PLEKHA1 PMPCA ZNF107 ARMH3 PPARA PCNP ABI2 AFG2A CEP97 PPP1R15A

Weak evidence from HITS-CLIP, PMID 27418678 (1):
ZSWIM1

Weak evidence from PAR-CLIP, PMID 20371350 (7):
ANKRD13B, ARPC3, CNNM4, PRELP, TOB2, TPCN2, ZNF703

Weak evidence from PAR-CLIP, PMID 21572407 (5):
ALOX15, ITGA2, ULK1, MARCHF9, H2BC21

Weak evidence from PAR-CLIP, PMID 22012620 (1):
CCSAP

Weak evidence from PAR-CLIP, PMID 23446348 (20):
- H1-4 (H1.4 linker histone, cluster member)
- H2AC11 (H2A clustered histone 11)
- H2AC18 (H2A clustered histone 18)
- H2AC19 (H2A clustered histone 19)
- H2AC20 (H2A clustered histone 20)
- H2AC7 (H2A clustered histone 7)
- H2AC8 (H2A clustered histone 8)
- H2BC26 (H2B clustered histone 26)
- H2BC7 (H2B clustered histone 7)
- H3-4 (H3.4 histone, cluster member)
- H3C10 (H3 clustered histone 10)
- H3C2 (H3 clustered histone 2)
- KHSRP (KH-type splicing regulatory protein)
- LSG1 (large 60S subunit nuclear export GTPase 1)
- MAGI3 (membrane associated guanylate kinase, WW and PDZ domain containing 3)
- METTL14 (methyltransferase 14, N6-adenosine-methyltransferase non-catalytic subunit)
- PPP1R9B (protein phosphatase 1 regulatory subunit 9B)
- SGMS2 (sphingomyelin synthase 2)
- TMEM167A (transmembrane protein 167A)
- VEGFA (vascular endothelial growth factor A)

Weak evidence from PAR-CLIP, PMID 23592263 (95):
- CALR (calreticulin)
- HDGF (heparin binding growth factor)
- TNRC6B (trinucleotide repeat containing adaptor 6B)
- C19orf53 (chromosome 19 open reading frame 53)
- MFRP (membrane frizzled-related protein)
- CYP4A11 (cytochrome P450 family 4 subfamily A member 11)
- PRRT2 (proline rich transmembrane protein 2)
- LIMD1 (LIM domain containing 1)
- CHST12 (carbohydrate sulfotransferase 12)
- EPN1 (epsin 1)
- BICDL1 (BICD family like cargo adaptor 1)
- DDX39B (DExD-box helicase 39B)
- RNASEK (ribonuclease K)
- MSN (moesin)
- PHYKPL (5-phosphohydroxy-L-lysine phospho-lyase)
- HCFC1 (host cell factor C1)
- SUMO1 (small ubiquitin like modifier 1)
- ZBTB7A (zinc finger and BTB domain containing 7A)
- TNRC6A (trinucleotide repeat containing adaptor 6A)
- VSIR (V-set immunoregulatory receptor)
- NFIC (nuclear factor I C)
- CTDNEP1 (CTD nuclear envelope phosphatase 1)
- PHF19 (PHD finger protein 19)
- TP53 (tumor protein p53)
- CYP2W1 (cytochrome P450 family 2 subfamily W member 1)
- LY6E (lymphocyte antigen 6 family member E)
- FURIN (furin, paired basic amino acid cleaving enzyme)
- RCE1 (Ras converting CAAX endopeptidase 1)
- SNAPIN (SNAP associated protein)
- STMN3 (stathmin 3)
- ZNF385A (zinc finger protein 385A)
- CYP4A22 (cytochrome P450 family 4 subfamily A member 22)
- PPP6R1 (protein phosphatase 6 regulatory subunit 1)
- PPM1F (protein phosphatase, Mg2+/Mn2+ dependent 1F)
- CACNA2D2 (calcium voltage-gated channel auxiliary subunit alpha2delta 2)
- CYP11A1 (cytochrome P450 family 11 subfamily A member 1)
- UBTF (upstream binding transcription factor)
- DLGAP3 (DLG associated protein 3)
- SESTD1 (SEC14 and spectrin domain containing 1)
- MID1IP1 (MID1 interacting protein 1)
- KLHDC8A (kelch domain containing 8A)
- DNLZ (DNL-type zinc finger)
- RNF121 (ring finger protein 121)
- MRRF (mitochondrial ribosome recycling factor)
- SPATA6 (spermatogenesis associated 6)
- NFIX (nuclear factor I X)
- RREB1 (ras responsive element binding protein 1)
- TPM3 (tropomyosin 3)
- SAA1 (serum amyloid A1)
- CSTF2 (cleavage stimulation factor subunit 2)
- YWHAZ (tyrosine 3-monooxygenase/tryptophan 5-monooxygenase activation protein zeta)
- SETD5 (SET domain containing 5)
- FTSJ3 (FtsJ RNA 2'-O-methyltransferase 3)
- SETD1B (SET domain containing 1B, histone lysine methyltransferase)
- B3GALNT2 (beta-1,3-N-acetylgalactosaminyltransferase 2)
- TMEM50A (transmembrane protein 50A)
- BMP2 (bone morphogenetic protein 2)
- PNPLA6 (patatin like domain 6, lysophospholipase)
- REXO1 (RNA exonuclease 1 homolog)
- IP6K1 (inositol hexakisphosphate kinase 1)
- TRIM44 (TRIM family member 44)
- NKX2-2 (NK2 homeobox 2)
- TXLNA (taxilin alpha)
- RNF11 (ring finger protein 11)
- SF3B3 (splicing factor 3b subunit 3)
- ONECUT3 (one cut homeobox 3)
- TRAF6 (TNF receptor associated factor 6)
- NDOR1 (NADPH dependent diflavin oxidoreductase 1)
- DDA1 (DET1 and DDB1 associated 1)
- DCX (doublecortin)
- H3C14 (H3 clustered histone 14)
- BCL7A (BAF chromatin remodeling complex subunit BCL7A)
- SOX12 (SRY-box transcription factor 12)
- CCNT1 (cyclin T1)
- IGDCC4 (immunoglobulin superfamily DCC subclass member 4)
- AP2M1 (adaptor related protein complex 2 subunit mu 1)
- CSNK1E (casein kinase 1 epsilon)
- RHOXF2B (Rhox homeobox family member 2B)
- HIC2 (HIC ZBTB transcriptional repressor 2)
- ARMCX6 (armadillo repeat containing X-linked 6)
- ZC3H12B (zinc finger CCCH-type containing 12B)
- SLC35H1 (solute carrier family 35 member H1)
- CAPN15 (calpain 15)
- H3C15 (H3 clustered histone 15)
- RAB15 (RAB15, member RAS oncogene family)
- NLRP6 (NLR family pyrin domain containing 6)
- CHAC1 (ChaC glutathione specific gamma-glutamylcyclotransferase 1)
- TAOK1 (TAO kinase 1)
- PRRC2B (proline rich coiled-coil 2B)
- THBS1 (thrombospondin 1)
- NACC1 (nucleus accumbens associated 1)
- RNPS1 (RNA binding protein with serine rich domain 1)
- KCNK3 (potassium two pore domain channel subfamily K member 3)
- CDH6 (cadherin 6)
- NAA50 (N-alpha-acetyltransferase 50, NatE catalytic subunit)

Weak evidence from PAR-CLIP, PMID 24398324 (5):
- E2F6 (E2F transcription factor 6)
- PCGF3 (polycomb group ring finger 3)
- MAPK6 (mitogen-activated protein kinase 6)
- CASP16P (caspase 16, pseudogene)
- FZD6 (frizzled class receptor 6)

Weak evidence from PAR-CLIP, PMID 26701625 (64):
- GET3 (guided entry of tail-anchored proteins factor 3, ATPase)
- AHDC1 (AT-hook DNA binding motif containing 1)
- PABPN1 (poly(A) binding protein nuclear 1)
- MIDN (midnolin)
- SMCR8 (SMCR8-C9orf72 complex subunit)
- BCL2L1 (BCL2 like 1)
- SPSB1 (splA/ryanodine receptor domain and SOCS box containing 1)
- PKM (pyruvate kinase M1/2)
- DAB2IP (DAB2 interacting protein)
- SENP2 (SUMO specific peptidase 2)
- SFN (stratifin)
- ARL4C (ARF like GTPase 4C)
- CBX6 (chromobox 6)
- TFAP4 (transcription factor AP-4)
- FZR1 (fizzy and cell division cycle 20 related 1)
- PTPN1 (protein tyrosine phosphatase non-receptor type 1)
- E2F4 (E2F transcription factor 4)
- MLLT1 (MLLT1 super elongation complex subunit)
- RTL10 (retrotransposon Gag like 10)
- SEC22C (SEC22 homolog C, vesicle trafficking protein)
- PLEKHM1 (pleckstrin homology and RUN domain containing M1)
- PTK7 (protein tyrosine kinase 7 (inactive))
- GDI1 (GDP dissociation inhibitor 1)
- C22orf39 (chromosome 22 open reading frame 39)
- SLC7A1 (solute carrier family 7 member 1)
- GIGYF1 (GRB10 interacting GYF protein 1)
- KMT2A (lysine methyltransferase 2A)
- TCF3 (transcription factor 3)
- MAPKAPK2 (MAPK activated protein kinase 2)
- GAN (gigaxonin)
- MDFI (MyoD family inhibitor)
- MAFK (MAF bZIP transcription factor K)
- FOSL1 (FOS like 1, AP-1 transcription factor subunit)
- PTPN9 (protein tyrosine phosphatase non-receptor type 9)
- CD276 (CD276 molecule)
- RNF40 (ring finger protein 40)
- NUP62 (nucleoporin 62)
- MPP2 (MAGUK p55 scaffold protein 2)
- LIMK1 (LIM domain kinase 1)
- HOXB6 (homeobox B6)
- DOT1L (DOT1 like histone lysine methyltransferase)
- CNBP (CCHC-type zinc finger nucleic acid binding protein)
- S100A16 (S100 calcium binding protein A16)
- ADGRL1 (adhesion G protein-coupled receptor L1)
- LARP1 (La ribonucleoprotein 1, translational regulator)
- GLIS2 (GLIS family zinc finger 2)
- RUSF1 (RUS family member 1)
- CAPS (calcyphosine)
- NUCB1 (nucleobindin 1)
- HOXA7 (homeobox A7)
- CASKIN2 (CASK interacting protein 2)
- RPS6KA4 (ribosomal protein S6 kinase A4)
- SCAMP4 (secretory carrier membrane protein 4)
- ZBTB46 (zinc finger and BTB domain containing 46)
- SELENON (selenoprotein N)
- ATG9A (autophagy related 9A)
- ADRM1 (ADRM1 26S proteasome ubiquitin receptor)
- SIRPA (signal regulatory protein alpha)
- PTMA (prothymosin alpha)
- RAB1B (RAB1B, member RAS oncogene family)
- LMNB2 (lamin B2)
- SPRY4 (sprouty RTK signaling antagonist 4)
- CTXN1 (cortexin 1)
- UNC5B (unc-5 netrin receptor B)

Weak evidence from PAR-CLIP, PMID 27292025 (15):
RHOF VDR YPEL2 MDK CLPB ACOX1 PLEKHG3 TLN1 ZNF747 SLC6A4 RAB5B TESPA1 PTGES3L RHOB NDUFB11
